Pathway figure: Canonical hedgehog signaling pathway
Paper: Hedgehog Signaling in Cancer: A Prospective Therapeutic Target for Eradicating Cancer Stem Cells. Ita Novita Sari, et al. Cells. 2018 Nov;7(11):208. PMC6262325, F1
Possible Homo sapiens genes, matched automatically to the figure's text: KIF7, SUFU, SMO

Caption: Schematic representation of the mammalian canonical Hh signaling pathway. (A) In the absence of Hh, PTCH1 localizes in the cilia and thus prevents the membrane localization and activation of SMO. SMO then internalizes in the membrane of intracellular endosomes and degrades. The full-length GLI (GLIFL) is modified by protein kinases protein kinase A (PKA), glycogen synthase kinase-3 (GSK3), casein kinase 1 (CK1), and the E3 ubiquitin ligase β-TrCP, which is then proteolytically cleaved into the transcriptional repressor form GLIR. The active form of GLI (GLIA) is suppressed by SUFU. After that, GLIR translocates to the nucleus and inhibits the expression of its target genes. (B) Binding of Hh to PTCH1 results in its internalization as well as the ciliary translocation and activation of SMO. GLIFL maintains its full length and bypasses the phosphorylation by PKA, GSK3, and CK1, which leads to the formation of activated GLI (GLIA). GLIA then translocates to the nucleus where it induces the expression of Hh target genes. Interestingly, Kif7 not only participates in the movement of GLIFL within the cilia but also inhibits Sufu which usually suppresses the formation of GLIA from GLIFL.
